pencycuron
Homo sapiens, Comparative Toxicogenomics Database, MeSH C036791

Pencycuron binds to protein:
- ADIPOQ, CYP2B6, HPGDS (PMID 32278787)

Pencycuron results in increased activity of protein:
- NR1I3 (PMID 28927721)

Interactions in context:
- Dihydrotestosterone inhibits the reaction [pencycuron results in increased activity of AR protein] (PMID 15064155)
- pencycuron binds to and results in increased activity of NR1I2 protein (PMID 21115097)
